Disease: Megalencephaly-capillary malformation syndrome
KEGG disease H02153
Also called: MCAP syndrome
Category: Congenital malformation

Megalencephaly-capillary malformation (MCAP) syndrome is a rare overgrowth syndrome. The main symptoms are progressive megalencephaly, polymicrogyria, capillary malformations, syndactyly, and connective tissue dysplasia. Mutations in PIK3CA have been reported in MCAP patients.

Genes
- PIK3CA (phosphatidylinositol-4,5-bisphosphate 3-kinase catalytic subunit alpha)

Pathways
- PI3K-Akt signaling pathway (hsa04151)

Networks
- PI3K signaling (nt06530)

Drugs
- Alpelisib

Classification
- Human diseases in ICD-11 classification > 20 Developmental anomalies > Multiple developmental anomalies or syndromes > LD2C  Overgrowth syndromes
- Pathway-based classification of diseases > Signal transduction > nt06530  PI3K signaling

Cross-references
- ICD-11: LD2C
- MeSH: C536142
- OMIM: 602501

References
- Mirzaa GM et al. Megalencephaly-capillary malformation (MCAP) and megalencephaly-polydactyly-polymicrogyria-hydrocephalus (MPPH) syndromes: two closely related disorders of brain overgrowth and abnormal brain and body morphogenesis. Am J Med Genet A 158A:269-91 (2012) doi:10.1002/ajmg.a.34402
- Riviere JB et al. De novo germline and postzygotic mutations in AKT3, PIK3R2 and PIK3CA cause a spectrum of related megalencephaly syndromes. Nat Genet 44:934-40 (2012) doi:10.1038/ng.2331
